WNT6: pathway-derived functional interactions
Reactome functional interaction network. Organism: Homo sapiens.

WNT6 acts on [catalysis] CTNNB1, DVL1, DVL2, DVL3.
WNT6 is acted on by [activation] TMED5.
WNT6 is acted on by [catalysis] PORCN.
WNT6 is functionally linked, without direction, to [same complex, shared input] FZD1, FZD10, FZD2, FZD3, FZD4, FZD5, FZD6, FZD7, FZD8, FZD9, LRP5, LRP6, WLS.
WNT6 is inhibited by (-) [inhibition] CER1, SFRP4.